Pathway figure: Domoic acid (1) biosynthetic pathway based on dab gene annotations and in vitro enzyme activities
Paper: Biosynthesis of the neurotoxin domoic acid in a bloom-forming diatom. John K. Brunson, et al. Science. 2018 Sep 28;361(6409):1356-1358. PMC6276376, F2
